Reduced_Th_Differentiation (GINsim logical model, repository sybila/biodivine-boolean-models) (part 3 of 4)

Model Generated by GINsim on February 22, 2010 8:25:36 AM CET, by removing the following nodes: IL12R, IL6R, GP130, IFNgR, IL2RG, IL12RB2, IFNGR1, NFkB, RUNX3, CD28, TCR, IL4RA, IL15R, IL21R, IL23R, smad3, IRF1, IL10RA, IL2RB, TGFbR, IL4R, IL15RA, IkB, IL10R, IL27R, IL27RA, IFNGR2, IL10RB, IL12RB1, IL6RA, IFNbR.

ts are exactly {IL27_e, IL6_e, STAT3}; level 1 if active inputs are exactly {IL27_e, IL6_e, IL21}; level 1 if active inputs are exactly {IL27_e, IL6_e, IL21, STAT3}; level 1 if active inputs are exactly {IL27_e, IL6_e, IL23}; level 1 if active inputs are exactly {IL27_e, IL6_e, IL23, STAT3}; level 1 if active inputs are exactly {IL27_e, IL6_e, IL23, IL21}; level 1 if active inputs are exactly {IL27_e, IL6_e, IL23, IL21, STAT3}; level 1 if active inputs are exactly {IL27_e, RORGT, IL6_e}; level 1 if active inputs are exactly {IL27_e, RORGT, IL6_e, STAT3}; level 1 if active inputs are exactly {IL27_e, RORGT, IL6_e, IL21}; level 1 if active inputs are exactly {IL27_e, RORGT, IL6_e, IL21, STAT3}; level 1 if active inputs are exactly {IL27_e, RORGT, IL6_e, IL23}; level 1 if active inputs are exactly {IL27_e, RORGT, IL6_e, IL23, STAT3}; level 1 if active inputs are exactly {IL27_e, RORGT, IL6_e, IL23, IL21}; level 1 if active inputs are exactly {IL27_e, RORGT, IL6_e, IL23, IL21, STAT3}; level 1 if active inputs are exactly {IL27_e, IL10_e, IL6_e}; level 1 if active inputs are exactly {IL27_e, IL10_e, IL6_e, STAT3}; level 1 if active inputs are exactly {IL27_e, IL10_e, IL6_e, IL21}; level 1 if active inputs are exactly {IL27_e, IL10_e, IL6_e, IL21, STAT3}; level 1 if active inputs are exactly {IL27_e, IL10_e, IL6_e, IL23}; level 1 if active inputs are exactly {IL27_e, IL10_e, IL6_e, IL23, STAT3}; level 1 if active inputs are exactly {IL27_e, IL10_e, IL6_e, IL23, IL21}; level 1 if active inputs are exactly {IL27_e, IL10_e, IL6_e, IL23, IL21, STAT3}; level 1 if active inputs are exactly {IL27_e, IL10_e, RORGT, IL6_e}; level 1 if active inputs are exactly {IL27_e, IL10_e, RORGT, IL6_e, STAT3}; level 1 if active inputs are exactly {IL27_e, IL10_e, RORGT, IL6_e, IL21}; level 1 if active inputs are exactly {IL27_e, IL10_e, RORGT, IL6_e, IL21, STAT3}; level 1 if active inputs are exactly {IL27_e, IL10_e, RORGT, IL6_e, IL23}; level 1 if active inputs are exactly {IL27_e, IL10_e, RORGT, IL6_e, IL23, STAT3}; level 1 if active inputs are exactly {IL27_e, IL10_e, RORGT, IL6_e, IL23, IL21}; level 1 if active inputs are exactly {IL27_e, IL10_e, RORGT, IL6_e, IL23, IL21, STAT3}; level 1 if active inputs are exactly {IL27_e, IL10, IL6_e}; level 1 if active inputs are exactly {IL27_e, IL10, IL6_e, STAT3}; level 1 if active inputs are exactly {IL27_e, IL10, IL6_e, IL21}; level 1 if active inputs are exactly {IL27_e, IL10, IL6_e, IL21, STAT3}; level 1 if active inputs are exactly {IL27_e, IL10, IL6_e, IL23}; level 1 if active inputs are exactly {IL27_e, IL10, IL6_e, IL23, STAT3}; level 1 if active inputs are exactly {IL27_e, IL10, IL6_e, IL23, IL21}; level 1 if active inputs are exactly {IL27_e, IL10, IL6_e, IL23, IL21, STAT3}; level 1 if active inputs are exactly {IL27_e, IL10, RORGT, IL6_e}; level 1 if active inputs are exactly {IL27_e, IL10, RORGT, IL6_e, STAT3}; level 1 if active inputs are exactly {IL27_e, IL10, RORGT, IL6_e, IL21}; level 1 if active inputs are exactly {IL27_e, IL10, RORGT, IL6_e, IL21, STAT3}; level 1 if active inputs are exactly {IL27_e, IL10, RORGT, IL6_e, IL23}; level 1 if active inputs are exactly {IL27_e, IL10, RORGT, IL6_e, IL23, STAT3}; level 1 if active inputs are exactly {IL27_e, IL10, RORGT, IL6_e, IL23, IL21}; level 1 if active inputs are exactly {IL27_e, IL10, RORGT, IL6_e, IL23, IL21, STAT3}; level 1 if active inputs are exactly {IL27_e, IL10, IL10_e, IL6_e}; level 1 if active inputs are exactly {IL27_e, IL10, IL10_e, IL6_e, STAT3}; level 1 if active inputs are exactly {IL27_e, IL10, IL10_e, IL6_e, IL21}; level 1 if active inputs are exactly {IL27_e, IL10, IL10_e, IL6_e, IL21, STAT3}; level 1 if active inputs are exactly {IL27_e, IL10, IL10_e, IL6_e, IL23}; level 1 if active inputs are exactly {IL27_e, IL10, IL10_e, IL6_e, IL23, STAT3}; level 1 if active inputs are exactly {IL27_e, IL10, IL10_e, IL6_e, IL23, IL21}; level 1 if active inputs are exactly {IL27_e, IL10, IL10_e, IL6_e, IL23, IL21, STAT3}; level 1 if active inputs are exactly {IL27_e, IL10, IL10_e, RORGT, IL6_e}; level 1 if active inputs are exactly {IL27_e, IL10, IL10_e, RORGT, IL6_e, STAT3}; level 1 if active inputs are exactly {IL27_e, IL10, IL10_e, RORGT, IL6_e, IL21}; level 1 if active inputs are exactly {IL27_e, IL10, IL10_e, RORGT, IL6_e, IL21, STAT3}; level 1 if active inputs are exactly {IL27_e, IL10, IL10_e, RORGT, IL6_e, IL23}; level 1 if active inputs are exactly {IL27_e, IL10, IL10_e, RORGT, IL6_e, IL23, STAT3}; level 1 if active inputs are exactly {IL27_e, IL10, IL10_e, RORGT, IL6_e, IL23, IL21}; level 1 if active inputs are exactly {IL27_e, IL10, IL10_e, RORGT, IL6_e, IL23, IL21, STAT3}; level 1 if active inputs are exactly {IL21_e, IL6_e}; level 1 if active inputs are exactly {IL21_e, IL6_e, STAT3}; level 1 if active inputs are exactly {IL21_e, IL6_e, IL21}; level 1 if active inputs are exactly {IL21_e, IL6_e, IL21, STAT3}; level 1 if active inputs are exactly {IL21_e, IL6_e, IL23}; level 1 if active inputs are exactly {IL21_e, IL6_e, IL23, STAT3}; level 1 if active inputs are exactly {IL21_e, IL6_e, IL23, IL21}; level 1 if active inputs are exactly {IL21_e, IL6_e, IL23, IL21, STAT3}; level 1 if active inputs are exactly {IL21_e, RORGT, IL6_e}; level 1 if active inputs are exactly {IL21_e, RORGT, IL6_e, STAT3}; level 1 if active inputs are exactly {IL21_e, RORGT, IL6_e, IL21}; level 1 if active inputs are exactly {IL21_e, RORGT, IL6_e, IL21, STAT3}; level 1 if active inputs are exactly {IL21_e, RORGT, IL6_e, IL23}; level 1 if active inputs are exactly {IL21_e, RORGT, IL6_e, IL23, STAT3}; level 1 if active inputs are exactly {IL21_e, RORGT, IL6_e, IL23, IL21}; level 1 if active inputs are exactly {IL21_e, RORGT, IL6_e, IL23, IL21, STAT3}; level 1 if active inputs are exactly {IL21_e, IL10_e, IL6_e}; level 1 if active inputs are exactly {IL21_e, IL10_e, IL6_e, STAT3}; level 1 if active inputs are exactly {IL21_e, IL10_e, IL6_e, IL21}; level 1 if active inputs are exactly {IL21_e, IL10_e, IL6_e, IL21, STAT3}; level 1 if active inputs are exactly {IL21_e, IL10_e, IL6_e, IL23}; level 1 if active inputs are exactly {IL21_e, IL10_e, IL6_e, IL23, STAT3}; level 1 if active inputs are exactly {IL21_e, IL10_e, IL6_e, IL23, IL21}; level 1 if active inputs are exactly {IL21_e, IL10_e, IL6_e, IL23, IL21, STAT3}; level 1 if active inputs are exactly {IL21_e, IL10_e, RORGT, IL6_e}; level 1 if active inputs are exactly {IL21_e, IL10_e, RORGT, IL6_e, STAT3}; level 1 if active inputs are exactly {IL21_e, IL10_e, RORGT, IL6_e, IL21}; level 1 if active inputs are exactly {IL21_e, IL10_e, RORGT, IL6_e, IL21, STAT3}; level 1 if active inputs are exactly {IL21_e, IL10_e, RORGT, IL6_e, IL23}; level 1 if active inputs are exactly {IL21_e, IL10_e, RORGT, IL6_e, IL23, STAT3}; level 1 if active inputs are exactly {IL21_e, IL10_e, RORGT, IL6_e, IL23, IL21}; level 1 if active inputs are exactly {IL21_e, IL10_e, RORGT, IL6_e, IL23, IL21, STAT3}; level 1 if active inputs are exactly {IL21_e, IL10, IL6_e}; level 1 if active inputs are exactly {IL21_e, IL10, IL6_e, STAT3}; level 1 if active inputs are exactly {IL21_e, IL10, IL6_e, IL21}; level 1 if active inputs are exactly {IL21_e, IL10, IL6_e, IL21, STAT3}; level 1 if active inputs are exactly {IL21_e, IL10, IL6_e, IL23}; level 1 if active inputs are exactly {IL21_e, IL10, IL6_e, IL23, STAT3}; level 1 if active inputs are exactly {IL21_e, IL10, IL6_e, IL23, IL21}; level 1 if active inputs are exactly {IL21_e, IL10, IL6_e, IL23, IL21, STAT3}; level 1 if active inputs are exactly {IL21_e, IL10, RORGT, IL6_e}; level 1 if active inputs are exactly {IL21_e, IL10, RORGT, IL6_e, STAT3}; level 1 if active inputs are exactly {IL21_e, IL10, RORGT, IL6_e, IL21}; level 1 if active inputs are exactly {IL21_e, IL10, RORGT, IL6_e, IL21, STAT3}; level 1 if active inputs are exactly {IL21_e, IL10, RORGT, IL6_e, IL23}; level 1 if active inputs are exactly {IL21_e, IL10, RORGT, IL6_e, IL23, STAT3}; level 1 if active inputs are exactly {IL21_e, IL10, RORGT, IL6_e, IL23, IL21}; level 1 if active inputs are exactly {IL21_e, IL10, RORGT, IL6_e, IL23, IL21, STAT3}; level 1 if active inputs are exactly {IL21_e, IL10, IL10_e, IL6_e}; level 1 if active inputs are exactly {IL21_e, IL10, IL10_e, IL6_e, STAT3}; level 1 if active inputs are exactly {IL21_e, IL10, IL10_e, IL6_e, IL21}; level 1 if active inputs are exactly {IL21_e, IL10, IL10_e, IL6_e, IL21, STAT3}; level 1 if active inputs are exactly {IL21_e, IL10, IL10_e, IL6_e, IL23}; level 1 if active inputs are exactly {IL21_e, IL10, IL10_e, IL6_e, IL23, STAT3}; level 1 if active inputs are exactly {IL21_e, IL10, IL10_e, IL6_e, IL23, IL21}; level 1 if active inputs are exactly {IL21_e, IL10, IL10_e, IL6_e, IL23, IL21, STAT3}; level 1 if active inputs are exactly {IL21_e, IL10, IL10_e, RORGT, IL6_e}; level 1 if active inputs are exactly {IL21_e, IL10, IL10_e, RORGT, IL6_e, STAT3}; level 1 if active inputs are exactly {IL21_e, IL10, IL10_e, RORGT, IL6_e, IL21}; level 1 if active inputs are exactly {IL21_e, IL10, IL10_e, RORGT, IL6_e, IL21, STAT3}; level 1 if active inputs are exactly {IL21_e, IL10, IL10_e, RORGT, IL6_e, IL23}; level 1 if active inputs are exactly {IL21_e, IL10, IL10_e, RORGT, IL6_e, IL23, STAT3}; level 1 if active inputs are exactly {IL21_e, IL10, IL10_e, RORGT, IL6_e, IL23, IL21}; level 1 if active inputs are exactly {IL21_e, IL10, IL10_e, RORGT, IL6_e, IL23, IL21, STAT3}; level 1 if active inputs are exactly {IL21_e, IL27_e, IL6_e}; level 1 if active inputs are exactly {IL21_e, IL27_e, IL6_e, STAT3}; level 1 if active inputs are exactly {IL21_e, IL27_e, IL6_e, IL21}; level 1 if active inputs are exactly {IL21_e, IL27_e, IL6_e, IL21, STAT3}; level 1 if active inputs are exactly {IL21_e, IL27_e, IL6_e, IL23}; level 1 if active inputs are exactly {IL21_e, IL27_e, IL6_e, IL23, STAT3}; level 1 if active inputs are exactly {IL21_e, IL27_e, IL6_e, IL23, IL21}; level 1 if active inputs are exactly {IL21_e, IL27_e, IL6_e, IL23, IL21, STAT3}; level 1 if active inputs are exactly {IL21_e, IL27_e, RORGT, IL6_e}; level 1 if active inputs are exactly {IL21_e, IL27_e, RORGT, IL6_e, STAT3}; level 1 if active inputs are exactly {IL21_e, IL27_e, RORGT, IL6_e, IL21}; level 1 if active inputs are exactly {IL21_e, IL27_e, RORGT, IL6_e, IL21, STAT3}; level 1 if active inputs are exactly {IL21_e, IL27_e, RORGT, IL6_e, IL23}; level 1 if active inputs are exactly {IL21_e, IL27_e, RORGT, IL6_e, IL23, STAT3}; level 1 if active inputs are exactly {IL21_e, IL27_e, RORGT, IL6_e, IL23, IL21}; level 1 if active inputs are exactly {IL21_e, IL27_e, RORGT, IL6_e, IL23, IL21, STAT3}; level 1 if active inputs are exactly {IL21_e, IL27_e, IL10_e, IL6_e}; level 1 if active inputs are exactly {IL21_e, IL27_e, IL10_e, IL6_e, STAT3}; level 1 if active inputs are exactly {IL21_e, IL27_e, IL10_e, IL6_e, IL21}; level 1 if active inputs are exactly {IL21_e, IL27_e, IL10_e, IL6_e, IL21, STAT3}; level 1 if active inputs are exactly {IL21_e, IL27_e, IL10_e, IL6_e, IL23}; level 1 if active inputs are exactly {IL21_e, IL27_e, IL10_e, IL6_e, IL23, STAT3}; level 1 if active inputs are exactly {IL21_e, IL27_e, IL10_e, IL6_e, IL23, IL21}; level 1 if active inputs are exactly {IL21_e, IL27_e, IL10_e, IL6_e, IL23, IL21, STAT3}; level 1 if active inputs are exactly {IL21_e, IL27_e, IL10_e, RORGT, IL6_e}; level 1 if active inputs are exactly {IL21_e, IL27_e, IL10_e, RORGT, IL6_e, STAT3}; level 1 if active inputs are exactly {IL21_e, IL27_e, IL10_e, RORGT, IL6_e, IL21}; level 1 if active inputs are exactly {IL21_e, IL27_e, IL10_e, RORGT, IL6_e, IL21, STAT3}; level 1 if active inputs are exactly {IL21_e, IL27_e, IL10_e, RORGT, IL6_e, IL23}; level 1 if active inputs are exactly {IL21_e, IL27_e, IL10_e, RORGT, IL6_e, IL23, STAT3}; level 1 if active inputs are exactly {IL21_e, IL27_e, IL10_e, RORGT, IL6_e, IL23, IL21}; level 1 if active inputs are exactly {IL21_e, IL27_e, IL10_e, RORGT, IL6_e, IL23, IL21, STAT3}; level 1 if active inputs are exactly {IL21_e, IL27_e, IL10, IL6_e}; level 1 if active inputs are exactly {IL21_e, IL27_e, IL10, IL6_e, STAT3}; level 1 if active inputs are exactly {IL21_e, IL27_e, IL10, IL6_e, IL21}; level 1 if active inputs are exactly {IL21_e, IL27_e, IL10, IL6_e, IL21, STAT3}; level 1 if active inputs are exactly {IL21_e, IL27_e, IL10, IL6_e, IL23}; level 1 if active inputs are exactly {IL21_e, IL27_e, IL10, IL6_e, IL23, STAT3}; level 1 if active inputs are exactly {IL21_e, IL27_e, IL10, IL6_e, IL23, IL21}; level 1 if active inputs are exactly {IL21_e, IL27_e, IL10, IL6_e, IL23, IL21, STAT3}; level 1 if active inputs are exactly {IL21_e, IL27_e, IL10, RORGT, IL6_e}; level 1 if active inputs are exactly {IL21_e, IL27_e, IL10, RORGT, IL6_e, STAT3}; level 1 if active inputs are exactly {IL21_e, IL27_e, IL10, RORGT, IL6_e, IL21}; level 1 if active inputs are exactly {IL21_e, IL27_e, IL10, RORGT, IL6_e, IL21, STAT3}; level 1 if active inputs are exactly {IL21_e, IL27_e, IL10, RORGT, IL6_e, IL23}; level 1 if active inputs are exactly {IL21_e, IL27_e, IL10, RORGT, IL6_e, IL23, STAT3}; level 1 if active inputs are exactly {IL21_e, IL27_e, IL10, RORGT, IL6_e, IL23, IL21}; level 1 if active inputs are exactly {IL21_e, IL27_e, IL10, RORGT, IL6_e, IL23, IL21, STAT3}; level 1 if active inputs are exactly {IL21_e, IL27_e, IL10, IL10_e, IL6_e}; level 1 if active inputs are exactly {IL21_e, IL27_e, IL10, IL10_e, IL6_e, STAT3}; level 1 if active inputs are exactly {IL21_e, IL27_e, IL10, IL10_e, IL6_e, IL21}; level 1 if active inputs are exactly {IL21_e, IL27_e, IL10, IL10_e, IL6_e, IL21, STAT3}; level 1 if active inputs are exactly {IL21_e, IL27_e, IL10, IL10_e, IL6_e, IL23}; level 1 if active inputs are exactly {IL21_e, IL27_e, IL10, IL10_e, IL6_e, IL23, STAT3}; level 1 if active inputs are exactly {IL21_e, IL27_e, IL10, IL10_e, IL6_e, IL23, IL21}; level 1 if active inputs are exactly {IL21_e, IL27_e, IL10, IL10_e, IL6_e, IL23, IL21, STAT3}; level 1 if active inputs are exactly {IL21_e, IL27_e, IL10, IL10_e, RORGT, IL6_e}; level 1 if active inputs are exactly {IL21_e, IL27_e, IL10, IL10_e, RORGT, IL6_e, STAT3}; level 1 if active inputs are exactly {IL21_e, IL27_e, IL10, IL10_e, RORGT, IL6_e, IL21}; level 1 if active inputs are exactly {IL21_e, IL27_e, IL10, IL10_e, RORGT, IL6_e, IL21, STAT3}; level 1 if active inputs are exactly {IL21_e, IL27_e, IL10, IL10_e, RORGT, IL6_e, IL23}; level 1 if active inputs are exactly {IL21_e, IL27_e, IL10, IL10_e, RORGT, IL6_e, IL23, STAT3}; level 1 if active inputs are exactly {IL21_e, IL27_e, IL10, IL10_e, RORGT, IL6_e, IL23, IL21}; level 1 if active inputs are exactly {IL21_e, IL27_e, IL10, IL10_e, RORGT, IL6_e, IL23, IL21, STAT3}; level 1 if active inputs are exactly {IL23_e, IL6_e}; level 1 if active inputs are exactly {IL23_e, IL6_e, STAT3}; level 1 if active inputs are exactly {IL23_e, IL6_e, IL21}; level 1 if active inputs are exactly {IL23_e, IL6_e, IL21, STAT3}; level 1 if active inputs are exactly {IL23_e, IL6_e, IL23}; level 1 if active inputs are exactly {IL23_e, IL6_e, IL23, STAT3}; level 1 if active inputs are exactly {IL23_e, IL6_e, IL23, IL21}; level 1 if active inputs are exactly {IL23_e, IL6_e, IL23, IL21, STAT3}; level 1 if active inputs are exactly {IL23_e, RORGT, IL6_e}; level 1 if active inputs are exactly {IL23_e, RORGT, IL6_e, STAT3}; level 1 if active inputs are exactly {IL23_e, RORGT, IL6_e, IL21}; level 1 if active inputs are exactly {IL23_e, RORGT, IL6_e, IL21, STAT3}; level 1 if active inputs are exactly {IL23_e, RORGT, IL6_e, IL23}; level 1 if active inputs are exactly {IL23_e, RORGT, IL6_e, IL23, STAT3}; level 1 if active inputs are exactly {IL23_e, RORGT, IL6_e, IL23, IL21}; level 1 if active inputs are exactly {IL23_e, RORGT, IL6_e, IL23, IL21, STAT3}; level 1 if active inputs are exactly {IL23_e, IL10_e, IL6_e}; level 1 if active inputs are exactly {IL23_e, IL10_e, IL6_e, STAT3}; level 1 if active inputs are exactly {IL23_e, IL10_e, IL6_e, IL21}; level 1 if active inputs are exactly {IL23_e, IL10_e, IL6_e, IL21, STAT3}; level 1 if active inputs are exactly {IL23_e, IL10_e, IL6_e, IL23}; level 1 if active inputs are exactly {IL23_e, IL10_e, IL6_e, IL23, STAT3}; level 1 if active inputs are exactly {IL23_e, IL10_e, IL6_e, IL23, IL21}; level 1 if active inputs are exactly {IL23_e, IL10_e, IL6_e, IL23, IL21, STAT3}; level 1 if active inputs are exactly {IL23_e, IL10_e, RORGT, IL6_e}; level 1 if active inputs are exactly {IL23_e, IL10_e, RORGT, IL6_e, STAT3}; level 1 if active inputs are exactly {IL23_e, IL10_e, RORGT, IL6_e, IL21}; level 1 if active inputs are exactly {IL23_e, IL10_e, RORGT, IL6_e, IL21, STAT3}; level 1 if active inputs are exactly {IL23_e, IL10_e, RORGT, IL6_e, IL23}; level 1 if active inputs are exactly {IL23_e, IL10_e, RORGT, IL6_e, IL23, STAT3}; level 1 if active inputs are exactly {IL23_e, IL10_e, RORGT, IL6_e, IL23, IL21}; level 1 if active inputs are exactly {IL23_e, IL10_e, RORGT, IL6_e, IL23, IL21, STAT3}; level 1 if active inputs are exactly {IL23_e, IL10, IL6_e}; level 1 if active inputs are exactly {IL23_e, IL10, IL6_e, STAT3}; level 1 if active inputs are exactly {IL23_e, IL10, IL6_e, IL21}; level 1 if active inputs are exactly {IL23_e, IL10, IL6_e, IL21, STAT3}; level 1 if active inputs are exactly {IL23_e, IL10, IL6_e, IL23}; level 1 if active inputs are exactly {IL23_e, IL10, IL6_e, IL23, STAT3}; level 1 if active inputs are exactly {IL23_e, IL10, IL6_e, IL23, IL21}; level 1 if active inputs are exactly {IL23_e, IL10, IL6_e, IL23, IL21, STAT3}; level 1 if active inputs are exactly {IL23_e, IL10, RORGT, IL6_e}; level 1 if active inputs are exactly {IL23_e, IL10, RORGT, IL6_e, STAT3}; level 1 if active inputs are exactly {IL23_e, IL10, RORGT, IL6_e, IL21}; level 1 if active inputs are exactly {IL23_e, IL10, RORGT, IL6_e, IL21, STAT3}; level 1 if active inputs are exactly {IL23_e, IL10, RORGT, IL6_e, IL23}; level 1 if active inputs are exactly {IL23_e, IL10, RORGT, IL6_e, IL23, STAT3}; level 1 if active inputs are exactly {IL23_e, IL10, RORGT, IL6_e, IL23, IL21}; level 1 if active inputs are exactly {IL23_e, IL10, RORGT, IL6_e, IL23, IL21, STAT3}; level 1 if active inputs are exactly {IL23_e, IL10, IL10_e, IL6_e}; level 1 if active inputs are exactly {IL23_e, IL10, IL10_e, IL6_e, STAT3}; level 1 if active inputs are exactly {IL23_e, IL10, IL10_e, IL6_e, IL21}; level 1 if active inputs are exactly {IL23_e, IL10, IL10_e, IL6_e, IL21, STAT3}; level 1 if active inputs are exactly {IL23_e, IL10, IL10_e, IL6_e, IL23}; level 1 if active inputs are exactly {IL23_e, IL10, IL10_e, IL6_e, IL23, STAT3}; level 1 if active inputs are exactly {IL23_e, IL10, IL10_e, IL6_e, IL23, IL21}; level 1 if active inputs are exactly {IL23_e, IL10, IL10_e, IL6_e, IL23, IL21, STAT3}; level 1 if active inputs are exactly {IL23_e, IL10, IL10_e, RORGT, IL6_e}; level 1 if active inputs are exactly {IL23_e, IL10, IL10_e, RORGT, IL6_e, STAT3}; level 1 if active inputs are exactly {IL23_e, IL10, IL10_e, RORGT, IL6_e, IL21}; level 1 if active inputs are exactly {IL23_e, IL10, IL10_e, RORGT, IL6_e, IL21, STAT3}; level 1 if active inputs are exactly {IL23_e, IL10, IL10_e, RORGT, IL6_e, IL23}; level 1 if active inputs are exactly {IL23_e, IL10, IL10_e, RORGT, IL6_e, IL23, STAT3}; level 1 if active inputs are exactly {IL23_e, IL10, IL10_e, RORGT, IL6_e, IL23, IL21}; level 1 if active inputs are exactly {IL23_e, IL10, IL10_e, RORGT, IL6_e, IL23, IL21, STAT3}; level 1 if active inputs are exactly {IL23_e, IL27_e, IL6_e}; level 1 if active inputs are exactly {IL23_e, IL27_e, IL6_e, STAT3}; level 1 if active inputs are exactly {IL23_e, IL27_e, IL6_e, IL21}; level 1 if active inputs are exactly {IL23_e, IL27_e, IL6_e, IL21, STAT3}; level 1 if active inputs are exactly {IL23_e, IL27_e, IL6_e, IL23}; level 1 if active inputs are exactly {IL23_e, IL27_e, IL6_e, IL23, STAT3}; level 1 if active inputs are exactly {IL23_e, IL27_e, IL6_e, IL23, IL21}; level 1 if active inputs are exactly {IL23_e, IL27_e, IL6_e, IL23, IL21, STAT3}; level 1 if active inputs are exactly {IL23_e, IL